Reaction: phenyl sulfate (MNXM2415) [side 1] + phenol (MNXM320) [side 1] = phenyl sulfate (MNXM2415) [side 2] + phenol (MNXM320) [side 2]
Mass and charge balanced. Transport between compartments.

The same reaction in each source database:
- KEGG: Aryl sulfate [inside] + Phenol [inside] <=> Phenol [outside] + Aryl sulfate [outside]

Names: arylsulfate:phenol sulfotransferase; aryl-sulfate sulfotransferase
EC numbers: 2.8.2.22 (aryl-sulfate sulfotransferase)
Source identifiers: KEGG R02996#1
MetaNetX MNXR107877
